PCGF2 (polycomb group ring finger 2)
Homo sapiens, TRRUST v2

Content: regulatory links found by sentence-based text mining and checked by hand

Repressed targets (2):
- ZEB2 (zinc finger E-box binding homeobox 2): PMID 23474752
- ZEB1 (zinc finger E-box binding homeobox 1): PMID 23474752

Targets reported both ways (1):
- HOXA7 (homeobox A7): PMID 22085718
